Organism: Rattus norvegicus
Source: PhosphoSitePlus regulatory sites

Modified sites with a known effect (1):
- T138 phosphorylation: PAITSAGtPKRVIVQ | domain CDK5_activator | function: protein stabilization | process: apoptosis, inhibited; signaling pathway regulation | note: regulates p35-p25/CDK5 signaling pathway; decreased phosphorylation in adult compared to prenatal brain correlated with lower resistance to calpain cleavage; | PMID 17121855; 30770557

Protein: Cdk5r1 (cyclin-dependent kinase 5 regulatory subunit 1)
Protein type: Protein kinase, regulatory subunit
UniProt: P61810
